histone acetyltransferase (crotonase type) (EC 2.3.1.48): catalytic mechanism

A member of the crotonase superfamily. Histone acetyltransferase catalyses the acetylation of N-terminal lysine residues in histones, as part of the displacement of histones by transition proteins and protamines during vertebrate spermatogenesis.
Reference protein: Chromodomain Y-like protein, CDYL (Q9Y232) of Homo sapiens (Human)
Reaction: acetyl-CoA(4-) (CHEBI:57288) + L-lysinium residue (CHEBI:29969) => coenzyme A(4-) (CHEBI:57287) + N(6)-acetyl-L-lysine residue (CHEBI:61930) + hydron (CHEBI:15378)

Catalytic residues:
- Leu403 (Leu66 in PDB 2gtr chain A, CATH 3.90.226.10), main-N: electrostatic stabiliser, hydrogen bond donor
- Asp483 (Asp146 in PDB 2gtr chain A, CATH 3.90.226.10): hydrogen bond acceptor, hydrogen bond donor, proton acceptor, proton donor
- Leu452 (Leu115 in PDB 2gtr chain A, CATH 3.90.226.10), main-N: electrostatic stabiliser, hydrogen bond donor

Mechanism proposal 1 (rating 3 of 3): Asp146 actiavtes the histone lysine by abstracting a proton from the Neta group. The lysine then attacks the carbonyl group of acetyl-CoA, with the negatively charged intermediate formed stabilises by the backbone amides of Leu66 and Leu115. The oxyanion then collapses, eliminating CoA with concomitant deprotonation of Asp146.
Step 1. Asp146 abstracts a proton from the NE group of lysine in histones, with the concomitant attack of the amino group to C1 in the substrate. This is facilitated by the binding of the thioester oxygen atom to an oxyanion hole formed by the peptide nitrogens of Leu66 and of Leu115.
Step 2. The oxyanion intermediate collapses to give two products with the help of a proton donated by Asp146
Chemical components: bimolecular nucleophilic addition, intermediate terminated, overall product formed, native state of enzyme regenerated, unimolecular elimination by the conjugate base, overall reactant used, intermediate formation, proton transfer
References: Previously uncharacterized histone acetyltransferases implicated in mammalian spermatogenesis (PMID:12072557)
